One subsystem of OptFlux repository model iCM925, a genome-scale metabolic model of an organism that the file does not name: 3 reactions and 4 genes.

- fdxrd + 2 h -> fdxox + h2 in the cytoplasm. FDXNH, encoded by Cbei_0327 or Cbei_4000 or Cbei_3796.
- fdxrd + h + nad <-> fdxox + nadh in the cytoplasm. FDXNRx, no gene assigned.
- fdxrd + h + nadp -> fdxox + nadph in the cytoplasm. FDXNRy, encoded by Cbei_0661 Cbei_2182.

Genes: Cbei_0327, Cbei_4000, Cbei_3796, Cbei_0661 Cbei_2182

Subsystem: H2 Synthesis